# NADH-ubiquinone oxidoreductase chain 5 (gene ND5, UniProt B1P027, BMDBP00321)

Organism: Bos taurus
Type: enzyme
General function: Energy production and conversion
Specific function: Core subunit of the mitochondrial membrane respiratory chain NADH dehydrogenase (Complex I) that is believed to belong to the minimal assembly required for catalysis. Complex I functions in the transfer of electrons from NADH to the respiratory chain. The immediate electron acceptor for the enzyme is believed to be ubiquinone.

## Associated metabolites
NAD; Ubiquinol; QH2; NADH; Ubiquinone; Ubiquinol-6